Organism: Homo sapiens

Regulation collected from pathway and interaction resources:
1. AR (Androgen receptor) regulates transcription of [this gene product] [HTRIdb; PMID 20610535]
2. FOXP3 (Forkhead box protein P3) regulates transcription of [this gene product] [HTRIdb; PMID 20554955]

Intercellular roles and location: intracellular, transmembrane

Target: COX18
Identifier: Q8N8Q8
Protein name: Cytochrome c oxidase assembly protein COX18, mitochondrial